# Deacylation: reactions of human microbiome metabolites

Source: MiMeDB, the Microbial Metabolites Database

## Reactions (main precursor => main product)
CL(12:0/14:0/18:0/18:0) => 2-MLCL(12:0/0:0/18:0/18:0); enzyme: Cardiolipin-specific deacylase 1, mitochondrial; found in 2 microbes, among them Saccharomyces cerevisiae, Schizosaccharomyces pombe; source RHEA
CL(12:0/14:0/18:0/18:1(11Z)) => 2-MLCL(12:0/0:0/18:0/18:1(11Z)); enzyme: Cardiolipin-specific deacylase 1, mitochondrial; found in 2 microbes, among them Saccharomyces cerevisiae, Schizosaccharomyces pombe; source RHEA
CL(12:0/14:0/18:1(11Z)/26:0) => 2-MLCL(12:0/0:0/18:1(11Z)/26:0); enzyme: Cardiolipin-specific deacylase 1, mitochondrial; found in 2 microbes, among them Saccharomyces cerevisiae, Schizosaccharomyces pombe; source RHEA
CL(12:0/14:0/18:1(11Z)/26:1(11Z)) => 2-MLCL(12:0/0:0/18:1(11Z)/26:1(11Z)); enzyme: Cardiolipin-specific deacylase 1, mitochondrial; found in 2 microbes, among them Saccharomyces cerevisiae, Schizosaccharomyces pombe; source RHEA
CL(12:0/14:0/18:1(11Z)/28:0) => 2-MLCL(12:0/0:0/18:1(11Z)/28:0); enzyme: Cardiolipin-specific deacylase 1, mitochondrial; found in 2 microbes, among them Saccharomyces cerevisiae, Schizosaccharomyces pombe; source RHEA
CL(12:0/14:0/18:1(11Z)/28:1(11Z)) => 2-MLCL(12:0/0:0/18:1(11Z)/28:1(11Z)); enzyme: Cardiolipin-specific deacylase 1, mitochondrial; found in 2 microbes, among them Saccharomyces cerevisiae, Schizosaccharomyces pombe; source RHEA
CL(12:0/14:0/18:1(9Z)/18:1(11Z)) => 2-MLCL(12:0/0:0/18:1(9Z)/18:1(11Z)); enzyme: Cardiolipin-specific deacylase 1, mitochondrial; found in 2 microbes, among them Saccharomyces cerevisiae, Schizosaccharomyces pombe; source RHEA
CL(12:0/14:0/18:1(9Z)/18:1(9Z)) => 2-MLCL(12:0/0:0/18:1(9Z)/18:1(9Z)); enzyme: Cardiolipin-specific deacylase 1, mitochondrial; found in 2 microbes, among them Saccharomyces cerevisiae, Schizosaccharomyces pombe; source RHEA
CL(12:0/14:0/18:1(9Z)/20:0) => 2-MLCL(12:0/0:0/18:1(9Z)/20:0); enzyme: Cardiolipin-specific deacylase 1, mitochondrial; found in 2 microbes, among them Saccharomyces cerevisiae, Schizosaccharomyces pombe; source RHEA
CL(12:0/14:0/18:1(9Z)/20:1(11Z)) => 2-MLCL(12:0/0:0/18:1(9Z)/20:1(11Z)); enzyme: Cardiolipin-specific deacylase 1, mitochondrial; found in 2 microbes, among them Saccharomyces cerevisiae, Schizosaccharomyces pombe; source RHEA
CL(12:0/14:0/18:1(9Z)/20:1(13Z)) => 2-MLCL(12:0/0:0/18:1(9Z)/20:1(13Z)); enzyme: Cardiolipin-specific deacylase 1, mitochondrial; found in 2 microbes, among them Saccharomyces cerevisiae, Schizosaccharomyces pombe; source RHEA
CL(12:0/14:0/18:1(9Z)/22:0) => 2-MLCL(12:0/0:0/18:1(9Z)/22:0); enzyme: Cardiolipin-specific deacylase 1, mitochondrial; found in 2 microbes, among them Saccharomyces cerevisiae, Schizosaccharomyces pombe; source RHEA
CL(12:0/14:0/18:1(9Z)/22:1(11Z)) => 2-MLCL(12:0/0:0/18:1(9Z)/22:1(11Z)); enzyme: Cardiolipin-specific deacylase 1, mitochondrial; found in 2 microbes, among them Saccharomyces cerevisiae, Schizosaccharomyces pombe; source RHEA
CL(12:0/14:0/18:1(9Z)/22:1(9Z)) => 2-MLCL(12:0/0:0/18:1(9Z)/22:1(9Z)); enzyme: Cardiolipin-specific deacylase 1, mitochondrial; found in 2 microbes, among them Saccharomyces cerevisiae, Schizosaccharomyces pombe; source RHEA
CL(12:0/14:0/18:1(9Z)/24:0) => 2-MLCL(12:0/0:0/18:1(9Z)/24:0); enzyme: Cardiolipin-specific deacylase 1, mitochondrial; found in 2 microbes, among them Saccharomyces cerevisiae, Schizosaccharomyces pombe; source RHEA
CL(12:0/14:0/18:1(9Z)/24:1(11Z)) => 2-MLCL(12:0/0:0/18:1(9Z)/24:1(11Z)); enzyme: Cardiolipin-specific deacylase 1, mitochondrial; found in 2 microbes, among them Saccharomyces cerevisiae, Schizosaccharomyces pombe; source RHEA
CL(12:0/14:0/18:1(9Z)/24:1(9Z)) => 2-MLCL(12:0/0:0/18:1(9Z)/24:1(9Z)); enzyme: Cardiolipin-specific deacylase 1, mitochondrial; found in 2 microbes, among them Saccharomyces cerevisiae, Schizosaccharomyces pombe; source RHEA
CL(12:0/14:0/18:1(9Z)/26:0) => 2-MLCL(12:0/0:0/18:1(9Z)/26:0); enzyme: Cardiolipin-specific deacylase 1, mitochondrial; found in 2 microbes, among them Saccharomyces cerevisiae, Schizosaccharomyces pombe; source RHEA
CL(12:0/14:0/18:1(9Z)/26:1(11Z)) => 2-MLCL(12:0/0:0/18:1(9Z)/26:1(11Z)); enzyme: Cardiolipin-specific deacylase 1, mitochondrial; found in 2 microbes, among them Saccharomyces cerevisiae, Schizosaccharomyces pombe; source RHEA
CL(12:0/14:0/18:1(9Z)/28:0) => 2-MLCL(12:0/0:0/18:1(9Z)/28:0); enzyme: Cardiolipin-specific deacylase 1, mitochondrial; found in 2 microbes, among them Saccharomyces cerevisiae, Schizosaccharomyces pombe; source RHEA
CL(12:0/14:0/18:1(9Z)/28:1(11Z)) => 2-MLCL(12:0/0:0/18:1(9Z)/28:1(11Z)); enzyme: Cardiolipin-specific deacylase 1, mitochondrial; found in 2 microbes, among them Saccharomyces cerevisiae, Schizosaccharomyces pombe; source RHEA
CL(12:0/14:0/20:0/20:0) => 2-MLCL(12:0/0:0/20:0/20:0); enzyme: Cardiolipin-specific deacylase 1, mitochondrial; found in 2 microbes, among them Saccharomyces cerevisiae, Schizosaccharomyces pombe; source RHEA
CL(12:0/14:0/20:0/20:1(11Z)) => 2-MLCL(12:0/0:0/20:0/20:1(11Z)); enzyme: Cardiolipin-specific deacylase 1, mitochondrial; found in 2 microbes, among them Saccharomyces cerevisiae, Schizosaccharomyces pombe; source RHEA
CL(12:0/14:0/20:0/20:1(13Z)) => 2-MLCL(12:0/0:0/20:0/20:1(13Z)); enzyme: Cardiolipin-specific deacylase 1, mitochondrial; found in 2 microbes, among them Saccharomyces cerevisiae, Schizosaccharomyces pombe; source RHEA
CL(12:0/14:0/20:0/22:0) => 2-MLCL(12:0/0:0/20:0/22:0); enzyme: Cardiolipin-specific deacylase 1, mitochondrial; found in 2 microbes, among them Saccharomyces cerevisiae, Schizosaccharomyces pombe; source RHEA
CL(12:0/14:0/20:0/22:1(11Z)) => 2-MLCL(12:0/0:0/20:0/22:1(11Z)); enzyme: Cardiolipin-specific deacylase 1, mitochondrial; found in 2 microbes, among them Saccharomyces cerevisiae, Schizosaccharomyces pombe; source RHEA
CL(12:0/14:0/20:0/22:1(9Z)) => 2-MLCL(12:0/0:0/20:0/22:1(9Z)); enzyme: Cardiolipin-specific deacylase 1, mitochondrial; found in 2 microbes, among them Saccharomyces cerevisiae, Schizosaccharomyces pombe; source RHEA
CL(12:0/14:0/20:0/24:0) => 2-MLCL(12:0/0:0/20:0/24:0); enzyme: Cardiolipin-specific deacylase 1, mitochondrial; found in 2 microbes, among them Saccharomyces cerevisiae, Schizosaccharomyces pombe; source RHEA
CL(12:0/14:0/20:0/24:1(11Z)) => 2-MLCL(12:0/0:0/20:0/24:1(11Z)); enzyme: Cardiolipin-specific deacylase 1, mitochondrial; found in 2 microbes, among them Saccharomyces cerevisiae, Schizosaccharomyces pombe; source RHEA
CL(12:0/14:0/20:0/24:1(9Z)) => 2-MLCL(12:0/0:0/20:0/24:1(9Z)); enzyme: Cardiolipin-specific deacylase 1, mitochondrial; found in 2 microbes, among them Saccharomyces cerevisiae, Schizosaccharomyces pombe; source RHEA
CL(12:0/14:0/20:0/26:0) => 2-MLCL(12:0/0:0/20:0/26:0); enzyme: Cardiolipin-specific deacylase 1, mitochondrial; found in 2 microbes, among them Saccharomyces cerevisiae, Schizosaccharomyces pombe; source RHEA
CL(12:0/14:0/20:0/26:1(11Z)) => 2-MLCL(12:0/0:0/20:0/26:1(11Z)); enzyme: Cardiolipin-specific deacylase 1, mitochondrial; found in 2 microbes, among them Saccharomyces cerevisiae, Schizosaccharomyces pombe; source RHEA
CL(12:0/14:0/20:1(11Z)/20:1(11Z)) => 2-MLCL(12:0/0:0/20:1(11Z)/20:1(11Z)); enzyme: Cardiolipin-specific deacylase 1, mitochondrial; found in 2 microbes, among them Saccharomyces cerevisiae, Schizosaccharomyces pombe; source RHEA
CL(12:0/14:0/20:1(11Z)/20:1(13Z)) => 2-MLCL(12:0/0:0/20:1(11Z)/20:1(13Z)); enzyme: Cardiolipin-specific deacylase 1, mitochondrial; found in 2 microbes, among them Saccharomyces cerevisiae, Schizosaccharomyces pombe; source RHEA
CL(12:0/14:0/20:1(11Z)/22:0) => 2-MLCL(12:0/0:0/20:1(11Z)/22:0); enzyme: Cardiolipin-specific deacylase 1, mitochondrial; found in 2 microbes, among them Saccharomyces cerevisiae, Schizosaccharomyces pombe; source RHEA
CL(12:0/14:0/20:1(11Z)/22:1(11Z)) => 2-MLCL(12:0/0:0/20:1(11Z)/22:1(11Z)); enzyme: Cardiolipin-specific deacylase 1, mitochondrial; found in 2 microbes, among them Saccharomyces cerevisiae, Schizosaccharomyces pombe; source RHEA
CL(12:0/14:0/20:1(11Z)/22:1(9Z)) => 2-MLCL(12:0/0:0/20:1(11Z)/22:1(9Z)); enzyme: Cardiolipin-specific deacylase 1, mitochondrial; found in 2 microbes, among them Saccharomyces cerevisiae, Schizosaccharomyces pombe; source RHEA
CL(12:0/14:0/20:1(11Z)/24:0) => 2-MLCL(12:0/0:0/20:1(11Z)/24:0); enzyme: Cardiolipin-specific deacylase 1, mitochondrial; found in 2 microbes, among them Saccharomyces cerevisiae, Schizosaccharomyces pombe; source RHEA
CL(12:0/14:0/20:1(11Z)/24:1(11Z)) => 2-MLCL(12:0/0:0/20:1(11Z)/24:1(11Z)); enzyme: Cardiolipin-specific deacylase 1, mitochondrial; found in 2 microbes, among them Saccharomyces cerevisiae, Schizosaccharomyces pombe; source RHEA
CL(12:0/14:0/20:1(11Z)/24:1(9Z)) => 2-MLCL(12:0/0:0/20:1(11Z)/24:1(9Z)); enzyme: Cardiolipin-specific deacylase 1, mitochondrial; found in 2 microbes, among them Saccharomyces cerevisiae, Schizosaccharomyces pombe; source RHEA
CL(12:0/14:0/20:1(11Z)/26:0) => 2-MLCL(12:0/0:0/20:1(11Z)/26:0); enzyme: Cardiolipin-specific deacylase 1, mitochondrial; found in 2 microbes, among them Saccharomyces cerevisiae, Schizosaccharomyces pombe; source RHEA
CL(12:0/14:0/20:1(11Z)/26:1(11Z)) => 2-MLCL(12:0/0:0/20:1(11Z)/26:1(11Z)); enzyme: Cardiolipin-specific deacylase 1, mitochondrial; found in 2 microbes, among them Saccharomyces cerevisiae, Schizosaccharomyces pombe; source RHEA
CL(12:0/14:0/20:1(13Z)/20:1(11Z)) => 2-MLCL(12:0/0:0/20:1(13Z)/20:1(11Z)); enzyme: Cardiolipin-specific deacylase 1, mitochondrial; found in 2 microbes, among them Saccharomyces cerevisiae, Schizosaccharomyces pombe; source RHEA
CL(12:0/14:0/20:1(13Z)/20:1(13Z)) => 2-MLCL(12:0/0:0/20:1(13Z)/20:1(13Z)); enzyme: Cardiolipin-specific deacylase 1, mitochondrial; found in 2 microbes, among them Saccharomyces cerevisiae, Schizosaccharomyces pombe; source RHEA
CL(12:0/14:0/20:1(13Z)/22:0) => 2-MLCL(12:0/0:0/20:1(13Z)/22:0); enzyme: Cardiolipin-specific deacylase 1, mitochondrial; found in 2 microbes, among them Saccharomyces cerevisiae, Schizosaccharomyces pombe; source RHEA
CL(12:0/14:0/20:1(13Z)/22:1(11Z)) => 2-MLCL(12:0/0:0/20:1(13Z)/22:1(11Z)); enzyme: Cardiolipin-specific deacylase 1, mitochondrial; found in 2 microbes, among them Saccharomyces cerevisiae, Schizosaccharomyces pombe; source RHEA
CL(12:0/14:0/20:1(13Z)/22:1(9Z)) => 2-MLCL(12:0/0:0/20:1(13Z)/22:1(9Z)); enzyme: Cardiolipin-specific deacylase 1, mitochondrial; found in 2 microbes, among them Saccharomyces cerevisiae, Schizosaccharomyces pombe; source RHEA
CL(12:0/14:0/20:1(13Z)/24:0) => 2-MLCL(12:0/0:0/20:1(13Z)/24:0); enzyme: Cardiolipin-specific deacylase 1, mitochondrial; found in 2 microbes, among them Saccharomyces cerevisiae, Schizosaccharomyces pombe; source RHEA
CL(12:0/14:0/20:1(13Z)/24:1(11Z)) => 2-MLCL(12:0/0:0/20:1(13Z)/24:1(11Z)); enzyme: Cardiolipin-specific deacylase 1, mitochondrial; found in 2 microbes, among them Saccharomyces cerevisiae, Schizosaccharomyces pombe; source RHEA
CL(12:0/14:0/20:1(13Z)/24:1(9Z)) => 2-MLCL(12:0/0:0/20:1(13Z)/24:1(9Z)); enzyme: Cardiolipin-specific deacylase 1, mitochondrial; found in 2 microbes, among them Saccharomyces cerevisiae, Schizosaccharomyces pombe; source RHEA
CL(12:0/14:0/20:1(13Z)/26:0) => 2-MLCL(12:0/0:0/20:1(13Z)/26:0); enzyme: Cardiolipin-specific deacylase 1, mitochondrial; found in 2 microbes, among them Saccharomyces cerevisiae, Schizosaccharomyces pombe; source RHEA
CL(12:0/14:0/20:1(13Z)/26:1(11Z)) => 2-MLCL(12:0/0:0/20:1(13Z)/26:1(11Z)); enzyme: Cardiolipin-specific deacylase 1, mitochondrial; found in 2 microbes, among them Saccharomyces cerevisiae, Schizosaccharomyces pombe; source RHEA
CL(12:0/14:0/22:0/22:0) => 2-MLCL(22:0/22:0/12:0/0:0); enzyme: Cardiolipin-specific deacylase 1, mitochondrial; found in 2 microbes, among them Saccharomyces cerevisiae, Schizosaccharomyces pombe; source RHEA
CL(12:0/14:0/22:0/22:1(11Z)) => 2-MLCL(12:0/0:0/22:0/22:1(11Z)); enzyme: Cardiolipin-specific deacylase 1, mitochondrial; found in 2 microbes, among them Saccharomyces cerevisiae, Schizosaccharomyces pombe; source RHEA
CL(12:0/14:0/22:0/22:1(9Z)) => 2-MLCL(12:0/0:0/22:0/22:1(9Z)); enzyme: Cardiolipin-specific deacylase 1, mitochondrial; found in 2 microbes, among them Saccharomyces cerevisiae, Schizosaccharomyces pombe; source RHEA
CL(12:0/14:0/22:0/24:0) => 2-MLCL(12:0/0:0/22:0/24:0); enzyme: Cardiolipin-specific deacylase 1, mitochondrial; found in 2 microbes, among them Saccharomyces cerevisiae, Schizosaccharomyces pombe; source RHEA
CL(12:0/14:0/22:0/24:1(11Z)) => 2-MLCL(12:0/0:0/22:0/24:1(11Z)); enzyme: Cardiolipin-specific deacylase 1, mitochondrial; found in 2 microbes, among them Saccharomyces cerevisiae, Schizosaccharomyces pombe; source RHEA
CL(12:0/14:0/22:0/24:1(9Z)) => 2-MLCL(12:0/0:0/22:0/24:1(9Z)); enzyme: Cardiolipin-specific deacylase 1, mitochondrial; found in 2 microbes, among them Saccharomyces cerevisiae, Schizosaccharomyces pombe; source RHEA
CL(12:0/14:0/22:1(11Z)/22:1(11Z)) => 2-MLCL(22:1(11Z)/22:1(11Z)/12:0/0:0); enzyme: Cardiolipin-specific deacylase 1, mitochondrial; found in 2 microbes, among them Saccharomyces cerevisiae, Schizosaccharomyces pombe; source RHEA
CL(12:0/14:0/22:1(11Z)/22:1(9Z)) => 2-MLCL(22:1(11Z)/22:1(9Z)/12:0/0:0); enzyme: Cardiolipin-specific deacylase 1, mitochondrial; found in 2 microbes, among them Saccharomyces cerevisiae, Schizosaccharomyces pombe; source RHEA
CL(12:0/14:0/22:1(11Z)/24:0) => 2-MLCL(12:0/0:0/22:1(11Z)/24:0); enzyme: Cardiolipin-specific deacylase 1, mitochondrial; found in 2 microbes, among them Saccharomyces cerevisiae, Schizosaccharomyces pombe; source RHEA
CL(12:0/14:0/22:1(11Z)/24:1(11Z)) => 2-MLCL(12:0/0:0/22:1(11Z)/24:1(11Z)); enzyme: Cardiolipin-specific deacylase 1, mitochondrial; found in 2 microbes, among them Saccharomyces cerevisiae, Schizosaccharomyces pombe; source RHEA
CL(12:0/14:0/22:1(11Z)/24:1(9Z)) => 2-MLCL(12:0/0:0/22:1(11Z)/24:1(9Z)); enzyme: Cardiolipin-specific deacylase 1, mitochondrial; found in 2 microbes, among them Saccharomyces cerevisiae, Schizosaccharomyces pombe; source RHEA
CL(12:0/14:0/22:1(9Z)/22:1(11Z)) => 2-MLCL(22:1(9Z)/22:1(11Z)/12:0/0:0); enzyme: Cardiolipin-specific deacylase 1, mitochondrial; found in 2 microbes, among them Saccharomyces cerevisiae, Schizosaccharomyces pombe; source RHEA
CL(12:0/14:0/22:1(9Z)/22:1(9Z)) => 2-MLCL(22:1(9Z)/22:1(9Z)/12:0/0:0); enzyme: Cardiolipin-specific deacylase 1, mitochondrial; found in 2 microbes, among them Saccharomyces cerevisiae, Schizosaccharomyces pombe; source RHEA
CL(12:0/14:0/22:1(9Z)/24:0) => 2-MLCL(12:0/0:0/22:1(9Z)/24:0); enzyme: Cardiolipin-specific deacylase 1, mitochondrial; found in 2 microbes, among them Saccharomyces cerevisiae, Schizosaccharomyces pombe; source RHEA
CL(12:0/14:0/22:1(9Z)/24:1(11Z)) => 2-MLCL(12:0/0:0/22:1(9Z)/24:1(11Z)); enzyme: Cardiolipin-specific deacylase 1, mitochondrial; found in 2 microbes, among them Saccharomyces cerevisiae, Schizosaccharomyces pombe; source RHEA
CL(12:0/14:0/22:1(9Z)/24:1(9Z)) => 2-MLCL(12:0/0:0/22:1(9Z)/24:1(9Z)); enzyme: Cardiolipin-specific deacylase 1, mitochondrial; found in 2 microbes, among them Saccharomyces cerevisiae, Schizosaccharomyces pombe; source RHEA
CL(12:0/14:0/23:1(11Z)/23:1(11Z)) => 2-MLCL(23:1(11Z)/23:1(11Z)/12:0/0:0); enzyme: Cardiolipin-specific deacylase 1, mitochondrial; found in 2 microbes, among them Saccharomyces cerevisiae, Schizosaccharomyces pombe; source RHEA
CL(12:0/14:0/23:1(11Z)/23:1(9Z)) => 2-MLCL(23:1(11Z)/23:1(9Z)/12:0/0:0); enzyme: Cardiolipin-specific deacylase 1, mitochondrial; found in 2 microbes, among them Saccharomyces cerevisiae, Schizosaccharomyces pombe; source RHEA
CL(12:0/14:0/23:1(9Z)/23:1(11Z)) => 2-MLCL(23:1(9Z)/23:1(11Z)/12:0/0:0); enzyme: Cardiolipin-specific deacylase 1, mitochondrial; found in 2 microbes, among them Saccharomyces cerevisiae, Schizosaccharomyces pombe; source RHEA
CL(12:0/14:0/23:1(9Z)/23:1(9Z)) => 2-MLCL(23:1(9Z)/23:1(9Z)/12:0/0:0); enzyme: Cardiolipin-specific deacylase 1, mitochondrial; found in 2 microbes, among them Saccharomyces cerevisiae, Schizosaccharomyces pombe; source RHEA
CL(12:0/14:1(11Z)/14:1(11Z)/20:0) => 2-MLCL(12:0/0:0/14:1(11Z)/20:0); enzyme: Cardiolipin-specific deacylase 1, mitochondrial; found in 2 microbes, among them Saccharomyces cerevisiae, Schizosaccharomyces pombe; source RHEA
CL(12:0/14:1(11Z)/14:1(11Z)/20:1(11Z)) => 2-MLCL(12:0/0:0/14:1(11Z)/20:1(11Z)); enzyme: Cardiolipin-specific deacylase 1, mitochondrial; found in 2 microbes, among them Saccharomyces cerevisiae, Schizosaccharomyces pombe; source RHEA
CL(12:0/14:1(11Z)/14:1(11Z)/20:1(13Z)) => 2-MLCL(12:0/0:0/14:1(11Z)/20:1(13Z)); enzyme: Cardiolipin-specific deacylase 1, mitochondrial; found in 2 microbes, among them Saccharomyces cerevisiae, Schizosaccharomyces pombe; source RHEA
CL(12:0/14:1(11Z)/14:1(11Z)/22:0) => 2-MLCL(12:0/0:0/14:1(11Z)/22:0); enzyme: Cardiolipin-specific deacylase 1, mitochondrial; found in 2 microbes, among them Saccharomyces cerevisiae, Schizosaccharomyces pombe; source RHEA
CL(12:0/14:1(11Z)/14:1(11Z)/22:1(11Z)) => 2-MLCL(12:0/0:0/14:1(11Z)/22:1(11Z)); enzyme: Cardiolipin-specific deacylase 1, mitochondrial; found in 2 microbes, among them Saccharomyces cerevisiae, Schizosaccharomyces pombe; source RHEA
CL(12:0/14:1(11Z)/14:1(11Z)/22:1(9Z)) => 2-MLCL(12:0/0:0/14:1(11Z)/22:1(9Z)); enzyme: Cardiolipin-specific deacylase 1, mitochondrial; found in 2 microbes, among them Saccharomyces cerevisiae, Schizosaccharomyces pombe; source RHEA
CL(12:0/14:1(11Z)/14:1(11Z)/24:0) => 2-MLCL(12:0/0:0/14:1(11Z)/24:0); enzyme: Cardiolipin-specific deacylase 1, mitochondrial; found in 2 microbes, among them Saccharomyces cerevisiae, Schizosaccharomyces pombe; source RHEA
CL(12:0/14:1(11Z)/14:1(11Z)/24:1(11Z)) => 2-MLCL(12:0/0:0/14:1(11Z)/24:1(11Z)); enzyme: Cardiolipin-specific deacylase 1, mitochondrial; found in 2 microbes, among them Saccharomyces cerevisiae, Schizosaccharomyces pombe; source RHEA